Possible Homo sapiens genes, matched automatically to the figure's text: F2, FBP1, GID8, PCK1, MDH2

Caption: Metabolic pathways and genes involved in the utilization of nonfermentable carbons. Metabolic pathways for utilization of nonfermentable carbons are schematically shown as well as key genes involved in this process. The pathway for fatty acid metabolism was omitted (see for a review). Arrows with full lines correspond to enzymatic reactions while arrows with dashed lines correspond to regulatory steps. STL1 and JEN2 encode membrane transporters for glycerol and lactate, respectively. SFC1 encodes a mitochondrial transporter for fumarate. More information for specific genes can be found at the yeast genome database (http://www.yeastgenome.org).
Paper: Transcriptional regulation of nonfermentable carbon utilization in budding yeast. Bernard Turcotte, et al. FEMS Yeast Res. ;10(1):2-13. PMC5003605, F1
Pathway figure: Metabolic pathways and genes involved in the utilization of nonfermentable carbons
